ANXA2: innate immunity interactions
Curated in InnateDB. Organism: Homo sapiens.

ANXA2 interacts with HNF1A (physical association). coimmunoprecipitation, hepatocyte, hepatoma cell line, PMID 18160415; affinity chromatography technology, PMID 18160415
ANXA2 interacts with LGALS13 (physical association). pull down, hepatocyte, liver cell line, PMID 15009185
ISG15 physically interacts with ANXA2 (physical interaction). coimmunoprecipitation, epithelial cell, cervical cancer cell line, PMID 16009940
NDUFAF1 physically interacts with ANXA2 (physical interaction). tandem affinity purification, kidney cell line, PMID 17344420